Organism: Pseudomonas aeruginosa PAO1
Location: Periplasmic
General function: protein secretion by the type II secretion system, self proteolysis
Specific function: hydrolase activity, acting on glycosyl bonds, metallopeptidase activity, endopeptidase activity, carbohydrate binding, protein binding, protein binding, protein binding

Gene Ontology
Component: cell outer membrane; outer membrane; extracellular space
Function: hydrolase activity, acting on glycosyl bonds; metallopeptidase activity; endopeptidase activity; carbohydrate binding; protein binding; protein binding; protein binding
Process: protein secretion by the type II secretion system; self proteolysis

Protein: Mep72 (mep72, PA2783)